Candidate Homo sapiens genes, from OCR of the figure and alias matching: SMAD3, STAT3, EGR1

Caption: A schematic illustration of the major SARS‐CoV proteins and corresponding targets, by which the virus modulates the TGF‐β signaling pathway
Paper: Viruses as key modulators of the TGF‐β pathway; a double‐edged sword involved in cancer. Habibollah Mirzaei, et al. Rev Med Virol. 2018 Mar;28(2):e1967. PMC7169117, Figure 8
Pathway figure: Schematic illustration of the major SARS‐CoV proteins and corresponding targets, by which the virus modulates the TGF‐B signaling pathway
